Beta 3-glycosyltransferases
Organism: Homo sapiens
Source: HGNC, mainclass

Members (25):
B3GALNT1, B3GALNT2, B3GALT1, B3GALT2, B3GALT4, B3GALT5, B3GALT6, B3GALT9, B3GLCT, B3GNT2, B3GNT3, B3GNT4, B3GNT5, B3GNT6, B3GNT7, B3GNT8, B3GNT9, C1GALT1, CHPF, CHPF2, CHSY1, CHSY3, LFNG, MFNG, RFNG